A human signalling or metabolic network element (an asterisk marks a variant)

Definition
SopB -> (PIK3CA/B/G/D,PIK3C2B) -> PIP3 -> ARNO -> ARF6 -> ARF1 -> (WASF+ABI1+HSPC300+CYFIP+NCKAP1) -> ARP2/3 -> (ACTB,ACTG1)

Steps
1. SopB (ipgD) activates (PIK3CA/B/G/D,PIK3C2B) (((PIK3CA, PIK3CB, PIK3CG, PIK3CD), PIK3C2B)).
2. (PIK3CA/B/G/D,PIK3C2B) leads to PIP3 (Phosphatidylinositol-3, 4, 5-trisphosphate).
3. PIP3 activates ARNO (CYTH4, CYTH3, CYTH2, CYTH1).
4. ARNO activates ARF6.
5. ARF6 activates ARF1.
6. ARF1 activates (WASF+ABI1+HSPC300+CYFIP+NCKAP1) ((WASF2, WASF3, WASF1)+ABI1+BRK1+(CYFIP1, CYFIP2)+NCKAP1).
7. (WASF+ABI1+HSPC300+CYFIP+NCKAP1) activates ARP2/3 (ACTR2+ACTR3+ARPC1A+ARPC1B+ARPC2+ARPC3+ARPC4+ARPC5+ARPC5L).
8. ARP2/3 activates (ACTB,ACTG1).

Perturbants
- K13085 (SopB)  ipgD; phosphatidylinositol-4,5-bisphosphate 4-phosphatase

Metabolites
- Phosphatidylinositol-3,4,5-trisphosphate (C05981)

Genes
- PIK3CA; phosphatidylinositol-4,5-bisphosphate 3-kinase catalytic subunit alpha (GeneID 5290)
- PIK3CB; phosphatidylinositol-4,5-bisphosphate 3-kinase catalytic subunit beta (GeneID 5291)
- PIK3CG; phosphatidylinositol-4,5-bisphosphate 3-kinase catalytic subunit gamma (GeneID 5294)
- PIK3CD; phosphatidylinositol-4,5-bisphosphate 3-kinase catalytic subunit delta (GeneID 5293)
- PIK3C2B; phosphatidylinositol-4-phosphate 3-kinase catalytic subunit type 2 beta (GeneID 5287)
- CYTH4; cytohesin 4 (GeneID 27128)
- CYTH3; cytohesin 3 (GeneID 9265)
- CYTH2; cytohesin 2 (GeneID 9266)
- CYTH1; cytohesin 1 (GeneID 9267)
- ARF6; ADP ribosylation factor 6 (GeneID 382)
- ARF1; ADP ribosylation factor 1 (GeneID 375)
- WASF2; WASP family member 2 (GeneID 10163)
- WASF3; WASP family member 3 (GeneID 10810)
- WASF1; WASP family member 1 (GeneID 8936)
- ABI1; abl interactor 1 (GeneID 10006)
- BRK1; BRICK1 subunit of SCAR/WAVE actin nucleating complex (GeneID 55845)
- CYFIP1; cytoplasmic FMR1 interacting protein 1 (GeneID 23191)
- CYFIP2; cytoplasmic FMR1 interacting protein 2 (GeneID 26999)
- NCKAP1; NCK associated protein 1 (GeneID 10787)
- ACTR2; actin related protein 2 (GeneID 10097)
- ACTR3; actin related protein 3 (GeneID 10096)
- ARPC1A; actin related protein 2/3 complex subunit 1A (GeneID 10552)
- ARPC1B; actin related protein 2/3 complex subunit 1B (GeneID 10095)
- ARPC2; actin related protein 2/3 complex subunit 2 (GeneID 10109)
- ARPC3; actin related protein 2/3 complex subunit 3 (GeneID 10094)
- ARPC4; actin related protein 2/3 complex subunit 4 (GeneID 10093)
- ARPC5; actin related protein 2/3 complex subunit 5 (GeneID 10092)
- ARPC5L; actin related protein 2/3 complex subunit 5 like (GeneID 81873)
- ACTB; actin beta (GeneID 60)
- ACTG1; actin gamma 1 (GeneID 71)

Name of this network: Salmonella SopB to ARNO-ARF-ACTB/G signaling pathway
KEGG network element N01129, Homo sapiens
Type: Pathogen

Network maps
- Salmonella (nt06181)

Pathways
- Salmonella infection (hsa05132)

Diseases
- Salmonellosis (H00113)

References
- Humphreys D et al. Salmonella virulence effector SopE and Host GEF ARNO cooperate to recruit and activate WAVE to trigger bacterial invasion. Cell Host Microbe 11:129-39 (2012) doi:10.1016/j.chom.2012.01.006
- Roppenser B et al. Multiple host kinases contribute to Akt activation during Salmonella infection. PLoS One 8:e71015 (2013) doi:10.1371/journal.pone.0071015
- Van Acker T et al. The Small GTPase Arf6: An Overview of Its Mechanisms of Action and of Its Role in Host(-)Pathogen Interactions and Innate Immunity. Int J Mol Sci 20:E2209 (2019) doi:10.3390/ijms20092209
